TRIM50 (tripartite motif containing 50)
Homo sapiens, UbiBrowser, known E3 ligase substrates

E3 family: RING

Substrates (2):
- BECN1 (beclin 1): We show that TRIM50, via the RING domain, ubiquitinates Beclin 1 in a K63-dependent manner enhancing its binding with ULK1 and autophagy activity.; PMID 29604308
- TRIM50 (tripartite motif containing 50): PMID 18398435
